INSM2: pathway-derived functional interactions
Reactome functional interaction network. Organism: Homo sapiens.

- INSM2 is acted on by [expression control] REST.